SPTBN2: pathway-derived functional interactions
Reactome functional interaction network. Organism: Homo sapiens.

- SPTBN2 acts on [catalysis] HRAS, KRAS, NRAS.
- SPTBN2 is acted on by [catalysis, same complex, shared input] PTK2, PTPRA.
- SPTBN2 is acted on by [catalysis] SRC.
- SPTBN2 is functionally linked, without direction, to [same complex, shared input] ACTR10, ACTR1A, ANK1, ANK2, ANK3, ARCN1, ARF4, ARFGAP1, ARFGAP2, ARFGAP3, BET1, BET1L, CAPZA1, CAPZA2, CAPZA3, CAPZB, CD55, CD59, COG1, COG2, COG3, COG4, COG5, COG6, COG7, COG8, COPA, COPB1, COPB2, COPE, COPG1, COPG2, COPZ1, COPZ2, DCTN1, DCTN2, DCTN3, DCTN4, DCTN5, DCTN6, DYNC1H1, DYNC1I1, DYNC1I2, DYNC1LI1, DYNC1LI2, DYNLL1, DYNLL2, FOLR1, FYN, GBF1, GOLGA2, GOLGB1, GORASP1, GOSR1, GOSR2, GRB2, INS, KCNQ2, KCNQ3, KDELR1, L1CAM, NCAM1, RAB1B, SCN1B, SCN5A, SOS1, STX5, TMED10, TMED2, TMED3, TMED7, TMED9, TMEM115, USO1, YKT6.
- SPTBN2 is functionally linked, without direction, to [same complex] NFASC, NRCAM, SPTA1, SPTAN1.
- SPTBN2 is functionally linked, without direction, to [shared input] ACTR1B, CENPE, HLA-DPA1, HLA-DPB1, HLA-DQA1, HLA-DQA2, HLA-DQB1, HLA-DQB2, HLA-DRA, HLA-DRB1, HLA-DRB3, HLA-DRB4, HLA-DRB5, KIF11, KIF15, KIF18A, KIF22, KIF23, KIF26A, KIF2A, KIF2B, KIF2C, KIF3A, KIF3B, KIF3C, KIF4A, KIF4B, KIF5A, KIFAP3, KLC1, KLC2, OSBPL1A, RAB7A, RACGAP1, RILP.